Organism: Homo sapiens (Human)

Sub-pathway: glutathione from L-cysteine and L-glutamate
Step 1 of 2: Glutamate--cysteine ligase catalytic subunit, gene GCLC, UniProt P48506, EC 6.3.2.2
  L-cysteine + L-glutamate + ATP => gamma-L-glutamyl-L-cysteine + ADP + phosphate + H(+) [RHEA:13285] PMID:12663448, PMID:9675072
  (2S)-2-aminobutanoate + L-glutamate + ATP => gamma-L-glutamyl-(2S)-2-aminobutanoate + ADP + phosphate + H(+) [RHEA:72067] PMID:9675072
  Regulation: Feedback inhibition by glutathione.
  Function: Catalyzes the ATP-dependent ligation of L-glutamate and L-cysteine and participates in the first and rate-limiting step in glutathione biosynthesis.
  Evidence for the pathway: curator inference (PMID:9675072)
Step 1 of 2: Glutamate--cysteine ligase regulatory subunit, gene GCLM, UniProt P48507
Step 2 of 2: Glutathione synthetase, gene GSS, UniProt P48637, EC 6.3.2.3
  gamma-L-glutamyl-L-cysteine + glycine + ATP => glutathione + ADP + phosphate + H(+) [RHEA:13557] PMID:7646467, PMID:9215686
  gamma-L-glutamyl-(2S)-2-aminobutanoate + glycine + ATP => ophthalmate + ADP + phosphate + H(+) [RHEA:72075]
  Cofactors: Mg(2+)
  Function: Catalyzes the production of glutathione from gamma-glutamylcysteine and glycine in an ATP-dependent manner (PubMed:7646467, PubMed:9215686). Glutathione (gamma-glutamylcysteinylglycine, GSH) is the most abundant intracellular thiol in living aerobic cells and is required for numerous processes including the protection of cells against oxidative damage, amino acid transport, the detoxification of foreign compounds, the maintenance of protein sulfhydryl groups in a reduced state and acts as a cofactor for a number of enzymes (PubMed:10369661). Participates in ophthalmate biosynthesis in hepatocytes (By similarity).
  Evidence for the pathway: curator inference (PMID:9215686)

Pathway: glutathione biosynthesis (sulfur metabolism) in Homo sapiens (Human).
